Ligand: PBF-509
Type: synthetic organic

Targets:
1. A2A receptor [ADORA2A] (antagonist; pKi 7.9; human; PMID 28582704)
2. A2A receptor [ADORA2A] (antagonist; pKi 7.6; human; PMID 28582704)